4-Aminobenzoate
KEGG compound C00568
Also called: ABEE; 4-Aminobenzoic acid; p-Aminobenzoate

Properties:
  Formula: C7H7NO2
  Exact mass: 137.0477
  Mol weight: 137.14

Reactions:
  4-Aminobenzoate <=> Aniline + CO2 (R01860, EC 4.1.1.24)
  4-Aminobenzoate + Oxygen + NADH + H+ <=> 4-Hydroxyaniline + CO2 + NAD+ + H2O (R02561, EC 1.14.13.27)
  4-Aminobenzoate + Oxygen + NADPH + H+ <=> 4-Hydroxyaniline + CO2 + NADP+ + H2O (R02562, EC 1.14.13.27)
  6-(Hydroxymethyl)-7,8-dihydropterin + 4-Aminobenzoate <=> Dihydropteroate + H2O (R03066, EC 2.5.1.15)
  6-Hydroxymethyl-7,8-dihydropterin diphosphate + 4-Aminobenzoate <=> Diphosphate + Dihydropteroate (R03067, EC 2.5.1.15)
  4-Aminobenzenesulfonate + 4-Aminobenzoate <=> 4-Carboxy-4'-sulfoazobenzene + 4 H+ (R05277, EC 1.7.1.-)
  3,4-Dihydroxybenzoate + Ammonia <=> 4-Aminobenzoate + Oxygen + 2 H+ (R05280, EC 1.14.12.-)
  4-Amino-4-deoxychorismate <=> 4-Aminobenzoate + Pyruvate (R05553, EC 4.1.3.38)
  5-Phospho-alpha-D-ribose 1-diphosphate + 4-Aminobenzoate <=> 4-(beta-D-Ribofuranosyl)aniline 5'-phosphate + CO2 + Diphosphate (R10337, EC 2.4.2.54)
  4-Aminobenzoate + Reduced acceptor + 2 Oxygen <=> 4-Nitrobenzoate + Acceptor + 2 H2O (R12675, EC 1.14.99.68)

Pathways:
  Aminobenzoate degradation (map00627)
  Folate biosynthesis (map00790)
  Biosynthesis of phenylpropanoids (map01061)
  Metabolic pathways (map01100)
  Microbial metabolism in diverse environments (map01120)
  Biosynthesis of cofactors (map01240)

Comment:
  Same as: D02456

Cross-references:
  CAS: 150-13-0
  PubChem: 3847
  ChEBI: 17836 30753
  KNApSAcK: C00001401
  PDB-CCD: PAB[PDBj]
  J-GLOBAL: J5.852A
